KIF4B: pathway-derived functional interactions
Reactome functional interaction network. Organism: Homo sapiens.

KIF4B is functionally linked, without direction, to [same complex, shared input] ACTR10, ACTR1A, AP2A1, AP2A2, AP2B1, AP2M1, AP2S1, ARCN1, CAPZA1, CAPZA2, CAPZA3, CAPZB, CLTA, CLTC, COPA, COPB1, COPB2, COPE, COPG1, COPG2, COPZ1, COPZ2, DCTN1, DCTN2, DCTN3, DCTN4, DCTN5, DCTN6, KDELR1, KDELR2, KDELR3, L1CAM, RAB1B, SEC22B, SH3GL2, SURF4, TMED10, TMED2, TMED3, TMED7, TMED9.
KIF4B is functionally linked, without direction, to [shared input] ACTR1B, BNIP1, DYNC1H1, DYNC1I1, DYNC1I2, DYNC1LI1, DYNC1LI2, DYNLL1, DYNLL2, HLA-DPA1, HLA-DPB1, HLA-DQA1, HLA-DQA2, HLA-DQB1, HLA-DQB2, HLA-DRA, HLA-DRB1, HLA-DRB3, HLA-DRB4, HLA-DRB5, NBAS, OSBPL1A, RAB7A, RILP, RINT1, SPTBN2, STX18, USE1, ZW10.